Organism: Homo sapiens

Receptors in cell-cell communication lists:
- CNR1 (Cannabinoid receptor 1): listed by MetaLinksDB; metabolite binding; score 615
- NR1I2 (Nuclear receptor subfamily 1 group I member 2): listed by MetaLinksDB; metabolite activation; score 700

Ligand: Orlistat